pyridoxal 5'-phosphate biosynthesis I

Source: MetaCyc pathway diagram

Identifier: PYRIDOXSYN-PWY

Processes:
1. NAD+ + D-erythrose 4-phosphate + H2O => 2 H+ + 4-phospho-D-erythronate + NADH
   catalysed by: Epd (inhibited by PLP)
2. 4-phospho-D-erythronate + NAD+ => H+ + (3R)-3-hydroxy-2-oxo-4 phosphooxybutanoate + NADH
   catalysed by: PdxB
3. glu + (3R)-3-hydroxy-2-oxo-4 phosphooxybutanoate <=> 4-phosphooxy-L-threonine + 2-oxoglutarate
   catalysed by: PSAT; SerC
4. NAD+ + 4-phosphooxy-L-threonine => 3-amino-1-hydroxyacetone 1-phosphate + CO2 + NADH
   catalysed by: PdxA
5. pyruvate + D-glyceraldehyde 3-phosphate + H+ => 1-deoxy-D-xylulose 5-phosphate + CO2
   catalysed by: 1-deoxy-D-xylulose 5-phosphate synthase; Dxs (needs or is activated by thiamine diphosphate) (inhibited by methyl-acetylphosphonate, fluoropyruvate); Dxs
6. 1-deoxy-D-xylulose 5-phosphate + 3-amino-1-hydroxyacetone 1-phosphate => H+ + pyridoxine 5'-phosphate + 2 H2O + phosphate
   catalysed by: PdxJ
7. pyridoxine 5'-phosphate + O2 => hydrogen peroxide + PLP
   catalysed by: pyridoxine-5'-phosphate oxidase; PdxH (needs or is activated by FMN) (inhibited by PLP, 4-deoxypyridoxine 5'-phosphate, pyridoxine 5'-phosphate); pyridoxine/pyridoxamine 5'-phosphate oxidase (inhibited by Hg2+, Zn2+, Cd2+); pyridoxine/pyridoxamine 5'-phosphate oxidase; pyridoxine 5'-phosphate oxidase; pyridoxamine 5'-phosphate oxidase/pyridoxine 5'-phosphate oxidase
